Organism: Homo sapiens
Source: CORUM
Cell line: LNCaP cells
Purification: coimmunoprecipitation
Reference: PMID 12771131

Subunits (2):
- NR0B1 (nuclear receptor subfamily 0 group B member 1): Nuclear receptor subfamily 0 group B member 1
- AR (androgen receptor): Androgen receptor

Complex: AR-NR0B1 complex
Synonyms: AR-DAX1 complex
Functions: nucleus; regulation of DNA-templated transcription; cellular response to steroid hormone stimulus
Drugs: Using luciferase reporter gene experiments in HeLa cells, it was shown that (the non-FDA approved drug) Metribolone (R1881) increases the activity of the AR-NR0B1 complex (PMID: 12771131). However, NR0B1 acts as repressor of androgen receptor activity.
